# isopimara-7,15-diene synthase
EC 4.2.3.44
Class: Lyases > Carbon-oxygen lyases > Acting on phosphates
Systematic name: (+)-copalyl diphosphate-lyase (isopimara-7,15-diene-forming)
Also called: PaTPS-Iso; copalyl diphosphate-lyase (isopimara-7,15-diene-forming)

[Reaction]
* (+)-copalyl diphosphate = isopimara-7,15-diene + diphosphate

[Reactions in KEGG]
* Copalyl diphosphate <=> Isopimara-7,15-diene + Diphosphate (R09111)

[Substrates]
* (+)-copalyl diphosphate

[Products]
* isopimara-7,15-diene; diphosphate

[Pathways]
* Diterpenoid biosynthesis (map00904)
* Biosynthesis of secondary metabolites (map01110)

[Comment]
* The enzyme only gave isopimara-7,15-diene.

[Orthologs]
* isopimara-7,15-diene synthase /copalyl diphosphate synthase (TPS-ISO, K14042)

[History]
* EC 4.2.3.44 created 2009

[References]
* Martin DM et al. Functional characterization of nine Norway Spruce TPS genes and evolution of gymnosperm terpene synthases of the TPS-d subfamily. Plant Physiol 135:1908-27 (2004) PMID:15310829
